L-lysine degradation via saccharopine pathway in Rickettsia felis (strain ATCC VR-1525 / URRWXCal2) (Rickettsia azadi)

Class: Amino-acid degradation

Sub-pathway: glutaryl-CoA from L-lysine
Step 6 of 6: Dihydrolipoyllysine-residue succinyltransferase component of 2-oxoglutarate dehydrogenase complex, gene sucB (RF_1093), UniProt Q4UKI7, EC 2.3.1.61
  N(6)-[(R)-dihydrolipoyl]-L-lysyl-[protein] + succinyl-CoA = N(6)-[(R)-S(8)-succinyldihydrolipoyl]-L-lysyl-[protein] + CoA [RHEA:15213]
  Cofactors: (R)-lipoate
  Function: E2 component of the 2-oxoglutarate dehydrogenase (OGDH) complex which catalyzes the second step in the conversion of 2-oxoglutarate to succinyl-CoA and CO(2).
